NAD+ + 3,4-Dihydroxy-mandelaldehyde + H2O = NADH + 3,4-Dihydroxy-mandelic acid ( Tyrosine metabolism )

Organism: Homo sapiens
Source: INOH (Pathway Commons 12) MI0036851

Steps:

Step 1: Oxidation/reduction
Equation: NAD+ + 3,4-Dihydroxy-mandelaldehyde + H2O <=> NADH + 3,4-Dihydroxy-mandelic acid
Location: cell
Catalyst: ALDH3A1 | ALDH3B1 | ALDH1A3 | ALDH3B2

Genes (4): ALDH1A3, ALDH3A1, ALDH3B1, ALDH3B2